Drug: Poloxalene (USP/INN)
KEGG drug D05547
Also called: Therabloat (TN)

Properties:
  Formula: H2O(C2H4O)x(C2H4O)z(C3H6O)y

Efficacy:
  Pharmaceutic aid (surfactant)

Cross-references:
  CAS: 9003-11-6
  PubChem: 47207211
  LigandBox: D05547
